MNXR135950: Phospholipase A1 (phosphatidylethanolamine, n-C14:1) (periplasm)

Reaction: 2-Acyl-sn-glycero-3-phosphoethanolamine tetradec-7-enoyl + tetradecenoic acid = phosphatidylethanolamine ditetradec-7-enoyl + H2O
Not balanced or not checked.
EC numbers: 3.1.1.32 (phospholipase A1)

The same reaction in each source database:
- ModelSEED rxn09132 (Phospholipase A1 (phosphatidylethanolamine, n-C14:1) (periplasm); PLIPA1E141pp; Phospholipase A1 (phosphatidylethanolamine, n-C14:1)): H2O + phosphatidylethanolamine ditetradec-7-enoyl = H+ + tetradecenoate + 2-Acyl-sn-glycero-3-phosphoethanolamine tetradec-7-enoyl
